Valine, Leucine, and Isoleucine Metabolism in Escherichia coli S88
Subsystem of iECS88_1305, a genome-scale metabolic model of Escherichia coli S88. It holds 16 reactions and 15 genes.

1. Dihydroxy-acid dehydratase (2,3-dihydroxy-3-methylbutanoate) (DHAD1), EC 4.2.1.9
   (R)-2,3-Dihydroxy-3-methylbutanoate -> 3-Methyl-2-oxobutanoate + H2O  (cytosol)
   Genes: ilvD [ECS88_4194]

2. 2-isopropylmalate synthase (IPPS), EC 2.3.3.13
   3-Methyl-2-oxobutanoate + Acetyl-CoA + H2O -> 3-Carboxy-3-hydroxy-4-methylpentanoate + CoA + H+  (cytosol)
   Genes: leuA [ECS88_0079]

3. 2-isopropylmalate hydratase (IPPMIb), EC 4.2.1.33
   2-Isopropylmaleate + H2O <-> 3-Carboxy-3-hydroxy-4-methylpentanoate  (cytosol)
   Genes: leuD [ECS88_0076] and leuC [ECS88_0077]

4. Valine transaminase (VALTA), EC 2.6.1.42, 2.6.1.6
   2-Oxoglutarate + L-Valine <-> 3-Methyl-2-oxobutanoate + L-Glutamate  (cytosol)
   Genes: ilvE [ECS88_4193]

5. Valine-pyruvate aminotransferase (VPAMTr_copy1), EC 2.6.1.66
   3-Methyl-2-oxobutanoate + L-Alanine <-> Pyruvate + L-Valine  (cytosol)
   Genes: avtA [ECS88_3991]

6. 2-aceto-2-hydroxybutanoate synthase (ACHBS), EC 2.2.1.6
   2-Oxobutanoate + H+ + Pyruvate -> (S)-2-Aceto-2-hydroxybutanoate + CO2  (cytosol)
   Genes: (ilvN [ECS88_4095] and ilvB [ECS88_4096]) or (ilvI [ECS88_0081] and ilvH [ECS88_0082])

7. Ketol-acid reductoisomerase (2-Acetolactate) (KARA2), EC 1.1.1.86
   (S)-2-Aceto-2-hydroxybutanoate + H+ + NADPH <-> (R)-2,3-Dihydroxy-3-methylpentanoate + NADP+  (cytosol)
   Genes: ilvC [ECS88_4197]

8. Dihydroxy-acid dehydratase (2,3-dihydroxy-3-methylpentanoate) (DHAD2), EC 4.2.1.9
   (R)-2,3-Dihydroxy-3-methylpentanoate -> (S)-3-Methyl-2-oxopentanoate + H2O  (cytosol)
   Genes: ilvD [ECS88_4194]

9. Isoleucine transaminase (ILETA), EC 2.6.1.42
   2-Oxoglutarate + L-Isoleucine <-> (S)-3-Methyl-2-oxopentanoate + L-Glutamate  (cytosol)
   Genes: ilvE [ECS88_4193]

10. Leucine transaminase (irreversible) (LEUTAi), EC 2.6.1.42, 2.6.1.6, 2.6.1.67
   4-Methyl-2-oxopentanoate + L-Glutamate -> 2-Oxoglutarate + L-Leucine  (cytosol)
   Genes: ilvE [ECS88_4193] or tyrB [ECS88_4533]

11. Acetolactate synthase (ACLS), EC 2.2.1.6
   H+ + 2 Pyruvate -> (S)-2-Acetolactate + CO2  (cytosol)
   Genes: (ilvN [ECS88_4095] and ilvB [ECS88_4096]) or (ilvI [ECS88_0081] and ilvH [ECS88_0082])

12. Ketol-acid reductoisomerase (2,3-dihydroxy-3-methylbutanoate) (KARA1), EC 1.1.1.86, 1.1.1.383
   (R)-2,3-Dihydroxy-3-methylbutanoate + NADP+ <-> (S)-2-Acetolactate + H+ + NADPH  (cytosol)
   Genes: ilvC [ECS88_4197]

13. 3-isopropylmalate dehydrogenase (IPMD), EC 1.1.1.85
   3-Carboxy-2-hydroxy-4-methylpentanoate + NAD+ -> 3-Carboxy-4-methyl-2-oxopentanoate + H+ + NADH  (cytosol)
   Genes: leuB [ECS88_0078]

14. 2-Oxo-4-methyl-3-carboxypentanoate decarboxylation (OMCDC), EC 1.1.1.85
   3-Carboxy-4-methyl-2-oxopentanoate + H+ -> 4-Methyl-2-oxopentanoate + CO2  (cytosol)
   Genes: none (spontaneous)

15. 3-isopropylmalate dehydratase (IPPMIa), EC 4.2.1.33
   3-Carboxy-2-hydroxy-4-methylpentanoate <-> 2-Isopropylmaleate + H2O  (cytosol)
   Genes: leuD [ECS88_0076] and leuC [ECS88_0077]

16. L-threonine deaminase (THRD_L), EC 4.3.1.19
   L-Threonine -> 2-Oxobutanoate + Ammonium  (cytosol)
   Genes: tdcB [ECS88_3510] or ilvA [ECS88_4195]